# CTF1 regulon

Organism: Candida albicans SC5314
Source: YEASTRACT+
Targets: 4 genes: 0 with DNA binding evidence, 4 with expression evidence, 0 with both
Sign: positive means that the factor raises the gene's expression

Northern blot - wt vs TF mutant (indirect evidence; PMID 19700635). Strain SC5314. Condition: YNB media + oleate. Genes positively regulated (4):
FOX2, PEX5, POT1, POX1

Systematic name: C2_01890W_A
Product: Ctf1p
